Reaction: beta-D-glucose 6-phosphate + 3,4-dinitrophenol = 3,4-Dinitrophenyl 6-phospho-beta-D-glucoside + H2O
Not balanced or not checked.
Compounds:
- beta-D-glucose 6-phosphate (MNXM1105856; chebi:58247), C6H11O9P, charge -2, SMILES O=P([O-])([O-])OC[C@H]1O[C@@H](O)[C@H](O)[C@@H](O)[C@@H]1O
- 3,4-dinitrophenol (MNXM36070; chebi:39358), C6H4N2O5, charge 0, SMILES O=[N+]([O-])C1=CC=C(O)C=C1[N+](=O)[O-]
- 3,4-Dinitrophenyl 6-phospho-beta-D-glucoside (MNXM166085; sabiorkM:27740)
- H2O (WATER; mnx:WATER), H2O, charge 0, SMILES [H]O[H]

The same reaction in each source database:
- SABIO-RK: H2O + 3,4-Dinitrophenyl 6-phospho-beta-D-glucoside = beta-D-Glucose 6-phosphate + 3,4-Dinitrophenol

Names: maltose-6'-phosphate glucosidase
EC numbers: 3.2.1.122 (maltose-6'-phosphate glucosidase)
Source identifiers: SABIO-RK 12447
MetaNetX MNXR131336
